Expanded cholesterol synthesis pathway diagram
Accumulation of 8,9-unsaturated sterols drives oligodendrocyte formation and remyelination. Zita Hubler, et al. Nature. 2018 Aug;560(7718):372-376. PMC6423962, F1

The cascade cyclization of squalene epoxide, catalyzed by lanosterol synthase (LSS), provides the first sterol, lanosterol. Processing of lanosterol to cholesterol can proceed via the Kandutsch-Russell and/or Bloch pathways, which use the same enzymes and process substrates that vary only in the presence or absence of the C24 double bond. Intermediates in blue have been confirmed in our GC/MS-based sterol profiling assay using authentic standards. Sterol 14-reductase activity in mouse is shared by two genes, TM7SF2 and LBR. Consistent with past reports (ref. 21), inhibition of sterol 14-reductase activity can lead to accumulation of the expected upstream intermediate (FF-MAS) or 14-dehydrozymostenol, also known as cholesta-8,14-dien-3-β-ol. Green indicates enzyme targets and small molecules whose inhibition promotes oligodendrocyte formation.

Automatic matches of the figure's words to Homo sapiens gene names (unchecked): HMGCR, SQLE, LSS, DHCR24, IH, TM7SF2, LBR, NSDHL, HSD17B7, EBP, SC5D, DHCR7
